Pathway figure: Mechanisms underlying anthracycline-induced cardiac toxicity
Paper: Cancer Therapy-Induced Cardiac Toxicity in Early Breast Cancer: Addressing the Unresolved Issues. Michel G. Khouri, et al. Circulation. ;126(23):2749-2763. PMC3667651, F2
Automatic matches of the figure's words to Homo sapiens gene names (unchecked): PRKAA1, PRKAG3, TP53, PRKAB1, PRKAG2, PRKAB2, GATA4, PRKAG1, PRKAA2

Caption: Mechanisms underlying anthracycline-induced cardiac toxicity. Anthracycline-induced generation of oxidative stress is a central mediator of: 1) accelerated myofilament apoptosis via upregulation of p53 pathway and iNOS, 2) suppression of myofilament protein synthesis via inhibition of CPCs and GATA-4, 3) calcium overload resulting in ultrastructural changes to myocytes, 4) alterations in cardiac energy metabolism via downregulation of AMPK. These changes lead to myocardial dysfunction and ultimately heart failure. Adapted from Scott et al. AMPK indicates AMP-activated protein kinase; CPCs, cardiac progenitor cells; iNOS, inducible nitric oxide synthase.
